Organism: Staphylococcus aureus subsp. aureus N315
Source: RegPrecise 3
Regulator type: RNA regulatory element
Size: 1 genes in 1 operons
Method: comparative genomics reconstruction; positions are relative to the first gene's start codon

Regulated operons:
Operon thrS
  Element: AATCGTTTAAATGAT... at -375 (score 92.1)
  thrS (SA1506): Threonyl-tRNA synthetase (EC 6.1.1.3)

Regulon: T-box(Thr) regulon
Biological process: Amino acid metabolism
Effector: Thr-tRNA
Regulator family: RF00230
Regulog: T-box(Thr) - Staphylococcaceae
